Text mining of the figure suggests these Homo sapiens genes: HP, CYP3A4, GNAS, GSM1, SOD1, SOD2, SOD3, SLCO6A1, GSTK1, GSTA1, GSTA2, GSTA3, GSTA4, GSTA5, GSTM1, GSTM2, GSTM3, GSTM4, GSTM5, GSTO1, GSTO2, GSTP1, GSTT1, GSTT2, GSTZ1, GSTT2B, DECR1

Caption: Antioxidant defense against HP toxicity. HP is oxidized to a toxic pyridinium metabolite (RHPP+) in the blood and brain by the specific iso-enzyme CYP 3A4. Superoxide may be produced by this metabolic pathway. RHPP+ causes lipid peroxidation which is removed by GST activity. GSH is oxidized to GSSG by this process. SOD is an enzyme that catalyzes the dismutation of superoxide into hydrogen peroxide. Hydrogen peroxide is removed by glutathione peroxidase and catalase. HP, haloperidol; GST, glutathione-S-transferase; GSH, reduced glutathione; GSSG, oxidized glutathionine; SOD, superoxide dismutase.
Paper: Determination of oxidative stress and activities of antioxidant enzymes in guinea pigs treated with haloperidol. JAROMIR GUMULEC, et al. Exp Ther Med. 2013 Feb;5(2):479-484. PMC3570091, F1
Pathway figure: Antioxidant defense against HP toxicity
